A biosynthetic gene cluster
Organism: Aspergillus terreus NIH2624 (NCBI taxon 341663)
Biosynthetic class: NRPS, Type I
Locus: NT_165937.1, positions 159865-184270
Annotation: completeness unknown, quality questionable.

Genes, in cluster order
ATEG_09065 (XP_001217687.1; 135 aa, + strand): hypothetical protein
ATEG_09066 (XP_001217688.1; 197 aa, + strand): hypothetical protein
ATEG_09067 (XP_001217689.1; 379 aa, - strand): phospho-2-dehydro-3-deoxyheptonate aldolase
ATEG_09068 (XP_001217690.1; 2307 aa, + strand): hypothetical protein. predicted role: biosynthetic; domain order AMP-binding - PCP - Condensation_DCL - AMP-binding - PP-binding - NAD_binding_4

References: PMID 29719714, doi:10.1016/j.taap.2012.05.018

This cluster makes asperphenamate (MIBiG BGC0001517).

Compounds
asperphenamate: C32H30N2O4, 506.2206 Da; SMILES C1=CC=C(C=C1)C[C@@H](COC(=O)[C@H](CC2=CC=CC=C2)NC(=O)C3=CC=CC=C3)NC(=O)C4=CC=CC=C4; bioactivity: cytotoxic at 92.3 micromolar